MNXR163525: ATP:5-fluorouridine-diphosphate phosphotransferase

Reaction: H(+) + ATP + 5-Fluorouridine diphosphate = ADP + 5-Fluorouridine triphosphate
Mass and charge balanced.
Compounds:
- H(+) (MNXM1; mnx:PROTON), H, charge 1, SMILES [H+]
- ATP (MNXM3; chebi:30616), C10H12N5O13P3, charge -4, SMILES NC1=NC=NC2=C1N=CN2[C@@H]1O[C@H](COP(=O)([O-])OP(=O)([O-])OP(=O)([O-])[O-])[C@@H](O)[C@H]1O
- 5-Fluorouridine diphosphate (MNXM814677; keggC:C21748), C9H13FN2O12P2, charge 0, SMILES O=C1NC(=O)N([C@@H]2O[C@H](COP(=O)(O)OP(=O)(O)O)[C@@H](O)[C@H]2O)C=C1F
- ADP (MNXM40333; chebi:456216), C10H12N5O10P2, charge -3, SMILES NC1=NC=NC2=C1N=CN2[C@@H]1O[C@H](COP(=O)([O-])OP(=O)([O-])[O-])[C@@H](O)[C@H]1O
- 5-Fluorouridine triphosphate (MNXM814678; keggC:C21749), C9H14FN2O15P3, charge 0, SMILES O=C1NC(=O)N([C@@H]2O[C@H](COP(=O)(O)OP(=O)(O)OP(=O)(O)O)[C@@H](O)[C@H]2O)C=C1F
EC numbers: 2.7.4.6 (nucleoside-diphosphate kinase)

The same reaction in each source database:
- KEGG R11894 (ATP:5-fluorouridine-diphosphate phosphotransferase): ATP + 5-Fluorouridine diphosphate <=> ADP + 5-Fluorouridine triphosphate
